Pathway figure: Systems biology analysis
Paper: Protein Expression Analysis of an In Vitro Murine Model of Prostate Cancer Progression: Towards Identification of High-Potential Therapeutic Targets. Hisham F. Bahmad, et al. J Pers Med. 2020 Sep;10(3):83. PMC7565308, F5
Text mining of the figure suggests these Homo sapiens genes: TES, ALDOA, GRB10, CAT, ALDH2, COMT, GSN, ANXA1, SRPRB, RAB21, EPCAM, CFL1, RAN, POLM, VIM, NOS2, ANXA11, LMNA, CASP3, FASN, PKM, MYOF, TFRC, YWHAQ, MYH9, TGM2, VCL, RPL23, HSPA1A, TPD52, SND1, FDPS, PPAT, STIP1, TP53

Caption: Systems biology analysis. (A) Biologically statistically significant protein interaction map showing enrichment of biological functions and pathways in PLum-AI cells that are central to cell migration, cell cycle regulation, cell damage, cell survival, DNA damage, and cell adhesion (). (B) Targeted analysis of prostate cancer interactome in PLum-AI cells vs. PLum-AD cells revealed dysregulation of proteins involved in cell differentiation, cell proliferation, cell cycle, and apoptosis (). Relationships among the differentially expressed proteins in PLum-AI cells vs. PLum-AD cells were determined using Elsevier’s Pathway Studio version 10.0 (Ariadne Genomics, Elsevier) and the Ariadne ResNet database [,].
